MLP2 (SGD:S000001411)
Organism: Saccharomyces cerevisiae S288C
Type: Gene Ontology causal activity model

Annotated activities:
- MLP2 acts in transcription-dependent tethering of RNA polymerase II gene DNA at nuclear periphery [mutant phenotype: PMID 20932479]
- MLP2 acts in regulation of DNA-templated transcription [genetic interaction: PMID 15692572]
- MLP2 acts in spindle pole body organization [mutant phenotype: PMID 16027220]
- MLP2 acts in telomere tethering at nuclear periphery [genetic interaction: PMID 10638763]
- MLP2 acts in protein import into nucleus [genetic interaction: PMID 10085285]
- MLP2 acts in poly(A)+ mRNA export from nucleus [mutant phenotype: PMID 21036941]
- MLP2 acts in post-transcriptional tethering of RNA polymerase II gene DNA at nuclear periphery [mutant phenotype: PMID 20932479]
- MLP2 acts in negative regulation of protein import into nucleus during spindle assembly checkpoint (input PHO4) [genetic interaction: PMID 23177738]
- MLP2 has ribonucleoprotein complex binding [genetic interaction: PMID 15692572]
- MLP2 has ribonucleoprotein complex binding; input MLP1 [physical interaction: PMID 15692572]
Other statements:
- MLP2 (located in mitochondrion) [high throughput direct assay: PMID 14576278]
- MLP2 (located in nuclear envelope) [direct assay: PMID 10085285]
- MLP2 (located in nucleoplasm) [direct assay: PMID 10085285]
- MLP2 (located in spindle pole body) [physical interaction: PMID 16027220]
- MLP2 (part of nuclear pore nuclear basket) [direct assay: PMID 24152732]